reduced production, VEGF leads to Reduction, Angiogenesis
Key event relationship 3682, AOP-Wiki
Upstream event: reduced production, VEGF
Downstream event: Reduction, Angiogenesis

Part of:
- Peroxisome proliferator-activated receptor alpha activation leading to early life stage mortality via reduced vascular endothelial growth factor (AOP 614)